MNXR181856: aldehyde dehydrogenase [NAD(P)+]

Reaction: (8Z,11Z,14Z)-eicosatrienoate (MNXM1370278) + NADPH (MNXM738702) = Eicosanal (MNXM51868) + NADP(+) (MNXM5) + H2O (WATER)
Not balanced or not checked.
Compounds:
- (8Z,11Z,14Z)-eicosatrienoate (MNXM1370278; chebi:71589), C20H33O2, charge -1, SMILES CCCCC/C=C\C/C=C\C/C=C\CCCCCCC(=O)[O-]
- NADPH (MNXM738702; chebi:57783), C21H26N7O17P3, charge -4, SMILES NC(=O)C1=CN([C@@H]2O[C@H](COP(=O)([O-])OP(=O)([O-])OC[C@H]3O[C@@H](N4C=NC5=C4N=CN=C5N)[C@H](OP(=O)([O-])[O-])[C@@H]3O)[C@@H](O)[C@H]2O)C=CC1
- Eicosanal (MNXM51868; chebi:196292), C20H40O, charge 0, SMILES CCCCCCCCCCCCCCCCCCCC=O
- NADP(+) (MNXM5; chebi:58349), C21H25N7O17P3, charge -3, SMILES NC(=O)C1=CC=C[N+]([C@@H]2O[C@H](COP(=O)([O-])OP(=O)([O-])OC[C@H]3O[C@@H](N4C=NC5=C4N=CN=C5N)[C@H](OP(=O)([O-])[O-])[C@@H]3O)[C@@H](O)[C@H]2O)=C1
- H2O (WATER; mnx:WATER), H2O, charge 0, SMILES [H]O[H]
EC numbers: 1.2.1.5 (aldehyde dehydrogenase [NAD(P)(+)])

The same reaction in each source database:
- ModelSEED rxn36544 (aldehyde dehydrogenase [NAD(P)+]; ALDEHYDE-DEHYDROGENASE-NADORNOP+-RXN.c.metaexp.CPD-7882_CPD-8120_NADP_NADPH; ALDH; aldehyde:NAD(P)+ oxidoreductase): H2O + NADP + eicosanal = NADPH + 8 H+ + 8,11,14-Icosatrienoate
